Reaction: (E)-4-coumaroyl-CoA (MNXM1363816) + p-Coumaroyl-diketide-CoA (MNXM1371626) + H2O (WATER) = (1E,4Z,6E)-5-hydroxy-1,7-bis(4-hydroxyphenyl)hepta-1,4,6-trien-3-one (MNXM1371964) + CO2 (MNXM13) + 4 H(+) (MNXM1) + 2 CoA (MNXM727276)
Mass and charge balanced.
Compounds:
- (E)-4-coumaroyl-CoA (MNXM1363816; chebi:85008), C30H38N7O18P3S, charge -4, SMILES CC(C)(COP(=O)([O-])OP(=O)([O-])OC[C@H]1O[C@@H](N2C=NC3=C2N=CN=C3N)[C@H](O)[C@@H]1OP(=O)([O-])[O-])[C@@H](O)C(=O)NCCC(=O)NCCSC(=O)/C=C/C1=CC=C(O)C=C1
- p-Coumaroyl-diketide-CoA (MNXM1371626; keggC:C17740), C32H44N7O19P3S, charge 0, SMILES CC(C)(COP(=O)(O)OP(=O)(O)OC[C@H]1O[C@@H](N2C=NC3=C2N=CN=C3N)[C@H](O)[C@@H]1OP(=O)(O)O)[C@@H](O)C(=O)NCCC(=O)NCCSC(=O)CC(=O)/C=C/C1=CC=C(O)C=C1
- H2O (WATER; mnx:WATER), H2O, charge 0, SMILES [H]O[H]
- (1E,4Z,6E)-5-hydroxy-1,7-bis(4-hydroxyphenyl)hepta-1,4,6-trien-3-one (MNXM1371964; chebi:228676), C19H16O4, charge 0, SMILES O=C(/C=C(O)/C=C/C1=CC=C(O)C=C1)/C=C/C1=CC=C(O)C=C1
- CO2 (MNXM13; chebi:16526), CO2, charge 0, SMILES O=C=O
- H(+) (MNXM1; mnx:PROTON), H, charge 1, SMILES [H+]
- CoA (MNXM727276; chebi:57287), C21H32N7O16P3S, charge -4, SMILES CC(C)(COP(=O)([O-])OP(=O)([O-])OC[C@H]1O[C@@H](N2C=NC3=C2N=CN=C3N)[C@H](O)[C@@H]1OP(=O)([O-])[O-])[C@@H](O)C(=O)NCCC(=O)NCCS

The same reaction in each source database:
- KEGG: p-Coumaroyl-diketide-CoA + p-Coumaroyl-CoA + H2O <=> Bisdemethoxycurcumin + 2 CoA + CO2
- MetaCyc: (E)-4-coumaroyl-CoA + 4-coumaroylacetyl-CoA + H2O => bisdemethoxycurcumin + 2 coenzyme A + CO2

Names: p-coumaroyl-CoA:p-coumaroyl-diketide-CoA C-coumaroyltransferase (thioester-hydrolysing and decarboxylating); demethoxycurcumin synthase
EC numbers: 2.3.1.219 (demethoxycurcumin synthase)
Source identifiers: KEGG R08807, MetaCyc RXN-11223
MetaNetX MNXR196198
